Organism: Arabidopsis thaliana
Source: PlantGSEA

Genes (196):
AT1G04680, AT5G18460, iqd21, XCP2, AT2G36145, MIOX1, LDA, GT18, AT1G69523, LTP, AT1G56720, CA1, CYCA3;2, AT4G12520, AT4G30450, AT2G22795, AT3G08600, LTPG2, RXW8, FLA2, ATCSLA09, AT3G47560, AT1G18360, PRR1, AT3G21950,
AT4G25830, PAL2, AT5G65360, AT1G49730, TAPX, AT5G49215, CBL9, PRE1, XTH7, AT4G16000, AT5G47250, AT3G48420, AT5G54630, AT1G34520, AT3G10060, AT1G11410, AT3G11210, AT2G40460, AT5G02540, AT3G17070, PIP5K1, BRL2, AT5G22390, TPPJ, CLH1,
ATSBT5.2, AT5G55400, AT3G28270, AT4G20760, SAUR20, AT1G04800, MBP1, BGLU40, SAUR19, AT5G22580, FLA7, AT5G62280, BAM2, AT4G11211, SAUR27, AT1G62510, AT3G61870, AT2G41170, FLA16, AT3G50685, BGAL8, AT1G75280, AT4G30460, AT2G47880, CRB,
AT5G43150, ERD9, ADG1, CAB2, AT2G46250, FAD3, SEOR1, MSRB6, ACA1, AT2G32640, CYP86A2, GLDP1, CRK42, AT1G52565, AT5G09760, AT1G68600, LOX1, AT1G34575, AT5G23750, LSF2, AT1G70550, KEA1, AT1G74070, AT4G14740, GLP10,
AT4G24780, AT5G02760, TBL38, AT1G18060, AT1G13650, SAUR29, AT1G29450, AT1G04040, AT5G53710, AT3G26960, SOFL1, AAS, LrgB, ESE3, AT1G49580, AT1G58280, ST2B, AT5G18030, RCI2B, AT3G48460, PAA1, IAA8, SEP4, AT3G23530, AT2G30540,
AT2G44940, ASG8, AT5G22460, SAUR26, EXPA1, AT4G34090, AT3G27360, CRR42, ARR15, ACL5, CER1, SAUR23, PUB26, MSR1, AMT1;2, AT5G51890, AT2G15020, ALDH11A3, FTSZ2-2, KDR, TRXF1, Tic32-IVa, AT2G04570, PAL1, XYP2,
AT5G58900, CYCD1;1, HHP1, AT2G26695, TPS1, WSD1, SAUR63, AT3G11490, PGR5-LIKE A, BRG3, RL6, AT3G10840, AT1G62660, PnsB4, AT2G23690, PPT2, FBA5, SAUR22, AT1G35550, AT3G45160, AT3G55310, SAUR24, AT1G64680, AT3G10080, AT1G32220,
AT1G29490, CER4, BGLU18, AT3G01960, PRE5, AT3G52360, SEOa, AT4G21930, AT4G28780, EXPA6, CYP81F3, AT1G22160, AT1G75710, KCS2, PnsB5, FATB, ARGAH2, TBL27, CDT1, AT1G68230, RALFL32

SOM3-down (TableS4 PubmedID:18545680)

Set: ROMERO_SOM3_DN
Viruses adapt to their hosts by evading defense mechanisms and taking over cellular metabolism for their own benefit. Alterations in cell metabolism as well as side-effects of antiviral responses contribute to symptoms development and virulence. Sometimes, a virus may spill over from its usual host species into a novel one, where usually will fail to successfully infect and further transmit to new host. However, in some cases, the virus transmits and persists after fixing beneficial mutations that allow for a better exploitation of the new host. This situation would represent a case for a new emerging virus. Here we report results from an evolution experiment in which a plant virus was allowed to infect and evolve on a na?ve host. After 17 serial passages, the viral genome has accumulated only five changes, three of which were non-synonymous. An amino acid substitution in the viral VPg protein was responsible for the appearance of symptoms, whereas one substitution in the viral P3 protein the epistatically contributed to exacerbate severity. DNA microarray analyses show that the evolved and ancestral viruses affect the global patterns of host gene expression in radically different ways. A major difference is that genes involved in stress and pathogen response are not activated upon infection with the evolved virus, suggesting that selection has favored viral strategies to escape from host defenses
Authors: Liming Lai and Xijin Ge
Collection: Literature
